Data on one enzyme class from the literature (BRENDA)
Natural substrates and products in Actinoplanes sp.: ATP + H2O + D-galactose-[D-galactose-binding protein AcbH][side 1] -> ADP + phosphate + D-galactose[side 2] + [D-galactose-binding protein AcbH][side 1] (the transporter is specific for D-galactose) [Bulut 2012]
Substrates and products in Actinoplanes sp.: no affinity for maltose or maltodextrins but rather low affinity for acarbose and its homologs, components 5C and 6AB [Bulut 2012]
Localisation in Actinoplanes sp.: membrane [Bulut 2012]
Variants in Actinoplanes sp.: D361E (the mutant of subunit AcbH has no D-galactose binding ability) [Bulut 2012]; D361K (the mutant of subunit AcbH has no D-galactose binding ability) [Bulut 2012]; R362A (the mutant of subunit AcbH has no D-galactose binding ability) [Bulut 2012]; R362K (the mutant of subunit AcbH has no D-galactose binding ability) [Bulut 2012]; R82A (the mutant of subunit AcbH shows about 30% D-galactose binding activity with respect to the wild type) [Bulut 2012]
Crystal structure in Actinoplanes sp.: sitting or hanging drop vapor diffusion method [Bulut 2012]
Cloning in Actinoplanes sp.: expressed in Escherichia coli Rosetta 2 cells [Bulut 2012]
Natural substrates and products in Agrobacterium vitis: ATP + H2O + D-galactosamine-[galactosamine-binding protein Avi_5305][side 1] -> ADP + phosphate + D-galactosamine[side 2] + [galactosamine-binding protein Avi_5305][side 1] [Yadava 2016]; ATP + H2O + D-glucosamine-[glucosamine-binding protein Avi_5305][side 1] -> ADP + phosphate + D-glucosamine[side 2] + [glucosamine-binding protein Avi_5305][side 1] [Yadava 2016]
Substrates and products in Agrobacterium vitis: the enzyme shows specificity for D-glucosamine/D-galactosamine over D-glucose/D-galactose [Yadava 2016]
Subunits in Agrobacterium vitis: x * 36800, calculated from amino acid sequence [Yadava 2016]
Crystal structure in Agrobacterium vitis: substrate binding protein Avi_5305 bound to D-glucosamine and D-galactosamine, sitting drop vapor diffusion method, using 30-40% (w/v) PEG 4000 [Yadava 2016]
Cloning in Agrobacterium vitis: expressed in Escherichia coli BL21(DE3) cells [Yadava 2016]
Purification in Agrobacterium vitis: nickel resin column chromatography and Superdex S200 gel filtration [Yadava 2016]
Natural substrates and products in Treponema denticola: ATP + H2O + D-galactose-[glucose/galactose-binding protein MglB][side 1] -> ADP + phosphate + D-galactose[side 2] + [glucose/galactose-binding protein MglB][side 1] [Lepine 2000]
Subunits in Treponema denticola: x * 55200, calculated from amino acid sequence [Lepine 2000]
pI in Treponema denticola: 9.6 (calculated from amino acid sequence) [Lepine 2000]
Cloning in Treponema denticola: expressed in Escherichia coli DH5alpha cells [Lepine 2000]
Natural substrates and products in Agrobacterium tumefaciens: ATP + H2O + D-galactose-[galactose-binding protein][side 1] -> ADP + phosphate + D-galactose[side 2] + [galactose-binding protein][side 1] [Zhao 2011]
Substrates and products in Agrobacterium tumefaciens: the ABC transporter has a wide range of substrates, including L-arabinose, D-fucose, D-galactose, D-glucose, and D-xylose [Zhao 2011]
Expression in Agrobacterium tumefaciens: up-regulated (the expression of GguA is up-regulated in the presence of L-arabinose, D-fucose, and D-galactose) [Zhao 2011]
Natural substrates and products in Agrobacterium vitis S4: ATP + H2O + D-galactosamine-[galactosamine-binding protein Avi_5305][side 1] -> ADP + phosphate + D-galactosamine[side 2] + [galactosamine-binding protein Avi_5305][side 1] [Yadava 2016]; ATP + H2O + D-glucosamine-[glucosamine-binding protein Avi_5305][side 1] -> ADP + phosphate + D-glucosamine[side 2] + [glucosamine-binding protein Avi_5305][side 1] [Yadava 2016]
Substrates and products in Agrobacterium vitis S4: the enzyme shows specificity for D-glucosamine/D-galactosamine over D-glucose/D-galactose [Yadava 2016]
Natural substrates and products in Escherichia coli: ATP + H2O + D-galactose-[galactose-binding protein MglB][side 1] -> ADP + phosphate + D-galactose[side 2] + [galactose-binding protein MglB][side 1] [Hogg 1991]
Subunits in Escherichia coli: x * 50000 + x * 38000 + x * 31000, subunits mglA, mglB and mglC, SDS-PAGE [Hogg 1991]
Natural substrates and products in Treponema denticola ATCC 35405: ATP + H2O + D-galactose-[glucose/galactose-binding protein MglB][side 1] -> ADP + phosphate + D-galactose[side 2] + [glucose/galactose-binding protein MglB][side 1] [Lepine 2000]

Enzyme: EC 7.5.2.11: ABC-type D-galactose transporter.
Protein in Actinoplanes sp.: studied in [Bulut 2012]
Names used in Actinoplanes sp.: AcbFGH [Bulut 2012]
Protein in Agrobacterium vitis: Avi_5305 (B9K0Q5) [Yadava 2016]
Names used in Agrobacterium vitis: Avi_5305 (solute binding protein) [Yadava 2016]; Pfam13407 [Yadava 2016]
Protein in Treponema denticola: mglA (Q73KK2) [Lepine 2000]
Names used in Treponema denticola: mglA [Lepine 2000]
Protein in Agrobacterium tumefaciens: studied in [Zhao 2011]
Names used in Agrobacterium tumefaciens: gguAB [Zhao 2011]; mmsAB [Zhao 2011]
Protein in Agrobacterium vitis S4: Avi_5305 (B9K0Q5) [Yadava 2016]
Protein in Escherichia coli: studied in [Hogg 1991]
Names used in Escherichia coli: mglBAC [Hogg 1991]
Protein in Treponema denticola ATCC 35405: mglA (Q73KK2) [Lepine 2000]

References:
[Yadava 2016] Yadava, U.; Vetting, M.W.; Al Obaidi, N.; Carter, M.S.; Gerlt, J.A.; Almo, S.C. Structure of an ABC transporter solute-binding protein specific for the amino sugars glucosamine and galactosamine (2016), Acta Crystallogr. Sect. F, 72, 467-472 .
[Lepine 2000] Lepine, G.; Ellen, R.P. MglA and mglB of Treponema denticola; similarity to ABC transport and spa genes (2000), DNA Seq., 11, 419-431 .
[Bulut 2012] Bulut, H.; Ma, Q.; Moniot, S.; Saenger, W.; Schneider, E.; Vahedi-Faridi, A. Crystal structures of receptors involved in small molecule transport across membranes (2012), Eur. J. Cell Biol., 91, 318-325 .
[Zhao 2011] Zhao, J.; Binns, A.N. Characterization of the mmsAB-araD1 (gguABC) genes of Agrobacterium tumefaciens (2011), J. Bacteriol., 193, 6586-6596 .
[Hogg 1991] Hogg, R.W.; Voelker, C.; Von Carlowitz, I. Nucleotide sequence and analysis of the mgl operon of Escherichia coli K12 (1991), Mol. Gen. Genet., 229, 453-459 .